MNXR178431: RXN0-4721.c

Reaction: N-acetylneuraminate (MNXM1106046) + G7678-MONOMER (MNXM521739) = MONOMER0-2341 (MNXM570871)
Not balanced or not checked.

The same reaction in each source database:
- ModelSEED rxn28661 (RXN0-4721.c): Neu5Ac + G7678-MONOMER = MONOMER0-2341
